Text mining of the figure suggests these Homo sapiens genes: CD47, FAS, FAT1, EGFR, FADD, CAD, BID, BAS, XIAP, TAPBP, CANX, CTSS, CD4, CIITA
Text mining of the figure suggests these Mus musculus genes: Cd47, Fas, Fat1, Egfr, Das, Fadd, Cad, Bid, Bas, Xiap, Tapbp, Canx, Ctss, dm, Cd4, Ciita

Caption: Schematic illustrations of the two significant pathways in the genome-wide gene self-reported asbestos exposure interaction analysis. (A) Modified diagram of the Fas signaling pathway from Science Signaling database (http://stke.sciencemag.org/cgi/cm/stkecm;CMP_7966). (B) Modified diagram of the antigen processing and presentation pathway from KEGG (http://www.kegg.jp/kegg/pathway/hsa/hsa04612.html). Genes are marked according to their P-value that assesses the significance of the most strongly associated SNP in each gene. Lines indicate the interactions among the genes. Genes with dark black color were significant, whereas genes with lighter color were not significant. Genes without color were not mapped by the Texas lung cancer GWAS dataset or not included in the current pathways.
Paper: Genome-wide gene–environment interaction analysis for asbestos exposure in lung cancer susceptibility. Sheng Wei, et al. Carcinogenesis. 2012 Aug;33(8):1531-1537. PMC3499061, F2
Pathway figure: Schematic illustrations of the two significant pathways in the genome-wide gene self-reported asbestos exposure interaction analysis
